EC 1.14.14.88: isoflavone 3'-hydroxylase

Other names: CYP81E9
Class: Oxidoreductases (EC 1.-.-.-) > Acting on paired donors, with incorporation or reduction of molecular oxygen. The oxygen incorporated need not be derived from O2 (EC 1.14.-.-) > With reduced flavin or flavoprotein as one donor, and incorporation of one atom of oxygen (EC 1.14.14.-)
Reaction catalysed:
- formononetin + reduced [NADPH--hemoprotein reductase] + O2 = calycosin + oxidized [NADPH--hemoprotein reductase] + H2O + H(+)
Rhea reactions: formononetin + reduced [NADPH--hemoprotein reductase] + O2 = calycosin + oxidized [NADPH--hemoprotein reductase] + H2O + H(+) (RHEA:22960)
Comments:
- A cytochrome P450 (heme-thiolate) protein.
- Also acts on biochanin A and other isoflavones with a 4'-methoxy group.
- Involved in the biosynthesis of the pterocarpin phytoalexins medicarpin and maackiain.
- Formerly EC 1.14.13.52.
Cofactors recorded on its proteins: heme (1)

Swiss-Prot proteins (1 in 1 organisms):
- Medicago truncatula (Barrel medic) (Medicago tribuloides): CYP81E9 (Q6WNQ9)
